Organism: Homo sapiens

Regulation collected from pathway and interaction resources:
- AR (Androgen receptor) regulates transcription of [this gene product] [HTRIdb; PMID 20610535]
- hsa-miR-340-5p targets the mRNA of [this gene product] [miRTarBase; PMID 34495369]

Intercellular roles and location: cell surface, intracellular, plasma membrane, transmembrane

Target: EMP2
Identifier: P54851
Protein name: Epithelial membrane protein 2